CFAP96 (Homo sapiens): relations recorded in Comparative Toxicogenomics Database
Gene-to-gene relations here were derived automatically, often by joining two papers through a shared chemical. They need not mean that one gene acts on the other.

CFAP96 has its expression controlled by NOG [PMID 27188386].
CFAP96 is affected by (-)-demecolcine [PMID 23649840]; 17beta-estradiol [PMID 31614463]; BKM120 [PMID 36139627]; S-(1,2-dichlorovinyl)-L-cysteine [PMID 35811015]; T-2 toxin [PMID 31863870]; Zinc deficiency [PMID 18593933]; aflatoxin B1 [PMID 32234424]; carbamazepine [PMID 25979313]; cisplatin [PMID 27392435]; dioxygen [PMID 24236059, 26516004]; dorsomorphin [PMID 27188386]; ethyl methanesulfonate [PMID 23649840]; formaldehyde [PMID 23649840]; lipopolysaccharide [PMID 35811015]; mercury dibromide [PMID 26272509, 27188386]; methyl methanesulfonate [PMID 23649840]; methylmercury chloride [PMID 23179753, 28001369]; p-chloromercuribenzoic acid [PMID 26272509, 27188386]; phenylmercury acetate [PMID 26272509, 27188386]; sotorasib [PMID 36139627]; thimerosal [PMID 27188386]; trametinib [PMID 36139627]; trichostatin A [PMID 24935251]; valproic acid [PMID 23179753, 24383497, 28001369]; vorinostat [PMID 27188386].